Target: IDE
Organism: Homo sapiens
Identifier: P14735
Protein name: Insulin-degrading enzyme

Regulation collected from pathway and interaction resources:
- Signalling regulators without a cited paper, each inhibits IDE: SNCA [Wang]
- FOXP3 (Forkhead box protein P3) regulates transcription of IDE [HTRIdb; PMID 20554955]
- NRF1 (Nuclear respiratory factor 1) induces transcription of IDE [ExTRI, TRRUST, DoRothEA confidence D; PMID 22870279]
- PPARG (Peroxisome proliferator-activated receptor gamma) induces transcription of IDE [ExTRI, GEREDB, NTNU.Curated; PMID 19383491]
- PPARGC1A (Peroxisome proliferator-activated receptor gamma coactivator 1-alpha) induces transcription of IDE [GOA; PMID 23525105]
- STAT3 (Signal transducer and activator of transcription 3) induces transcription of IDE [TFactS; PMID 16293640]
- Binding partners, no direction known: APP [HINT, HPRD, IntAct; PMID 17051221, 19896952, 9830016]; AR [HPRD, SPIKE; PMID 8051160, 16713569]; CCL3 [HINT, IntAct, Lit-BM-17; PMID 20959807]; GCG [DIP, HINT, IntAct; PMID 17051221, 31086331]; IAPP [DIP, HINT, IntAct; PMID 17051221, 19896952]; IDE [DIP, HINT, IntAct; PMID 17051221, 24847884, 17613531, 18986166, 19321446, 19896952, 20498699, 21185309, 23922390, 24735644, 25489670, 25636406, 26085101, 26394692, 29596046, 31086331]; IGF2 [HINT, HPRD; PMID 1733942, 19896952]; UBC [HINT, Lit-BM-17; PMID 21185309]

Intercellular roles and location: cell surface enzyme, cell surface peptidase, extracellular, intracellular, plasma membrane, receptor, secreted, secreted enzyme, secreted peptidase